A lipid-related gene of Arabidopsis thaliana (LIPID MAPS Proteome Database).

EC Number: 2.7.7.15
Biophysicochemical Properties: Temperature dependence: Optimum temperature is 30 degrees Celsius. {ECO:0000269 PubMed:12461134};
Catalytic Activity: CTP + phosphocholine = diphosphate + CDP- choline.
Disruption Phenotype: No visible phenotype under normal growth conditions. {ECO:0000269 PubMed:19667100}.
Function: Plays an important role in the biosynthesis of the phospholipid phosphatidylcholine. Catalyzes the formation of CDP- choline. {ECO:0000269 PubMed:19667100}.
Pathway: Phospholipid metabolism; phosphatidylcholine biosynthesis; phosphatidylcholine from phosphocholine: step 1/2.
Similarity: Belongs to the cytidylyltransferase family. {ECO:0000305}.
KEGG pathways: Glycerophospholipid metabolism; Metabolic pathways
Reactome pathways: Glycerophospholipid biosynthesis; Synthesis of PC
GO function: choline-phosphate cytidylyltransferase activity (IMP)
GO process: CDP-choline pathway (IMP); phosphatidylcholine biosynthetic process (IMP)
Domains: Cytidyltransferase-like domain; Rossmann-like alpha/beta/alpha sandwich fold

Name of this entry: CCT1, phosphorylcholine cytidylyltransferase (Arabidopsis thaliana).